# B virus infection
KEGG disease H00387
Category: Viral infectious disease

Macacine herpesvirus 1, also known as B virus, is an alpha-herpesvirus that naturally infects Asiatic macaques. It is transmitted by exposure to contaminated bodily fluids. In macaques, the infection is similar to that of HSV-1 and HSV-2 in humans and serious disease is rare. However, in humans, it invades the central nervous system and causes serious encephalitis with a fatality rate greater than 70%.

[Pathogens]
- Macacine herpesvirus 1

[Classification]
- Human diseases in ICD-11 classification > 01 Certain infectious or parasitic diseases > Viral infections characterised by skin or mucous membrane lesions > 1F00  Herpes simplex infections
- Genome-based classification of infectious diseases > Viral infections > Infections caused by dsDNA viruses
- Infectious diseases by law in Japan [br08406.html]
- Specified pathogens by law in Japan [br08416.html]

[Cross-references]
- ICD-11: 1F00.Y

[References]
- Estep RD et al. Simian herpesviruses and their risk to humans. Vaccine 28 Suppl 2:B78-84 (2010) doi:10.1016/j.vaccine.2009.11.026
- Elmore D and Eberle R. Monkey B virus (Cercopithecine herpesvirus 1). Comp Med 58:11-21 (2008)
- Weigler BJ. Biology of B virus in macaque and human hosts: a review. Clin Infect Dis 14:555-67 (1992) PMID:1313312
